Organism: Mycobacterium ulcerans (strain Agy99)

Member: Bifunctional protein GlmU, gene glmU (MUL_4637), UniProt A0PW60, EC 2.7.7.23, 2.3.1.157
  alpha-D-glucosamine 1-phosphate + acetyl-CoA = N-acetyl-alpha-D-glucosamine 1-phosphate + CoA + H(+) [RHEA:13725]
  N-acetyl-alpha-D-glucosamine 1-phosphate + UTP + H(+) = UDP-N-acetyl-alpha-D-glucosamine + diphosphate [RHEA:13509]
  Cofactors: Mg(2+)
  Location: Cytoplasm
  Evidence for the pathway: by sequence model

Pathway: LPS lipid A biosynthesis (bacterial outer membrane biogenesis) in Mycobacterium ulcerans (strain Agy99).
